Oleoresin biosynthesis in Abies balsamea (Balsam fir) (Pinus balsamea)

Class: Terpene metabolism

Member: Bifunctional cis-abienol synthase, chloroplastic, gene CAS, UniProt H8ZM73, EC 4.2.1.133, 4.2.3.140
  8-hydroxycopalyl diphosphate = cis-abienol + diphosphate [RHEA:34463] PMID:22337889
  (2E,6E,10E)-geranylgeranyl diphosphate + H2O = 8-hydroxycopalyl diphosphate [RHEA:32703] PMID:22337889
  Cofactors: Mg(2+)
  Location: Plastid, chloroplast
Member: Bifunctional abietadiene synthase, chloroplastic, gene LAS, UniProt H8ZM70, EC 4.2.3.18, 4.2.3.32, 4.2.3.132, 5.5.1.12
  (2E,6E,10E)-geranylgeranyl diphosphate = (+)-copalyl diphosphate [RHEA:24316] PMID:22337889
  (+)-copalyl diphosphate = abieta-7,13-diene + diphosphate [RHEA:13873] PMID:22337889
  (+)-copalyl diphosphate = neoabietadiene + diphosphate [RHEA:33987] PMID:22337889
  (+)-copalyl diphosphate = abieta-8(14),12-diene + diphosphate [RHEA:25548] PMID:22337889
  Cofactors: Mg(2+)
  Location: Plastid, chloroplast
Member: Bifunctional isopimaradiene synthase, chloroplastic, gene TPS-ISO, UniProt H8ZM71, EC 4.2.3.44, 5.5.1.12
  (2E,6E,10E)-geranylgeranyl diphosphate = (+)-copalyl diphosphate [RHEA:24316] PMID:22337889
  (+)-copalyl diphosphate = isopimara-7,15-diene + diphosphate [RHEA:26128] PMID:22337889
  Cofactors: Mg(2+)
  Location: Plastid, chloroplast
